A schematic representation of the positive role of TmDorX2(downstream of Toll pathway) in controlling antimicrobial peptide (AMP) expression in the fat body (A), hemocytes (B)¸ gut (C), and Malpighian Tubules (D) of young larvae infected with E
TmDorX2 positively regulates antimicrobial peptides in Tenebrio molitor gut, fat body, and hemocytes in response to bacterial and fungal infection. Maryam Keshavarz, et al. Sci Rep. 2019;9:16878. PMC6856108, F10

A schematic representation of the positive role of TmDorX2(downstream of Toll pathway) in controlling antimicrobial peptide (AMP) expression in the fat body (A), hemocytes (B)¸ gut (C), and Malpighian Tubules (D) of young larvae infected with E. coli, S. aureus, and C. albicans. In the fat body, 6 AMP-encoding genes are regulated by TmDorX2 upon fungal and bacterial infections (A). TmDorX2 affects the expression of TmTenecin-1, TmAttacin-1a, -1b, and -2, TmDefensin-1, and TmColeoptericin-2 in hemocytes in response to E. coli, S. aureus, and C. albicans infection. In the gut, 9 AMPs are downregulated in TmDorX2-silenced larvae, suggesting that TmDorX2 positively controls the induction of these genes (C). In the Malpighian Tubules, only 2 AMP-encoding genes, namely TmDefensin-2 and TmColeoptericin-1 are regulated by the Dorsal in T. molitor after microbial infection (D).

Candidate Homo sapiens genes, from OCR of the figure and alias matching: MTCO2P12, CD36, FAT1, ADSL, TW, TMCO2
